The flagellar regulon cascade
The Flagellar Regulon of Legionella—A Review. Sandra Appelt, et al. Front Cell Infect Microbiol. 2017;7:454. PMC5655016, F4

The flagellar regulon cascade. The regulatory cascade which leads to the expression of proteins that are needed to construct a functional flagellum is shown (Heuner and Albert-Weissenberger, ; Sahr et al., , modified). Specific environmental factors lead to the activation of the pathway through alarmone (ppGpp) accumulation. Some main players of the flagellar regulon cascade are: the activator protein FleQ, the alternative sigma factor 28 (FliA), the two-component system (LetA/S) and the carbon storage regulator (CsrA) as examples. FleQ is the master regulator of the flagellar genes (Class II and class III). FliA is the regulator of flagellar genes of class IV. Black lined, continuous arrows refer to positive regulation events. The broken lines in black refer to negative regulatory effects of respective factors. Question marks (?) indicate pathway points with putative mode of actions that need to be specified by further investigations. RsmXYZ, regulatory RNAs; FlaA, flagellin; FlaR, transcriptional regulator (LysR family); FleQ and FleR, sigma factor 54 activator protein; FlgM, anti-sigma 28 factor; RpoS, alternative sigma 38 factor.
